# Clopidol (USAN/INN)
KEGG drug D03559

Properties:
* Formula: C7H7Cl2NO
* Exact mass: 190.9905
* Mol weight: 192.04

Efficacy:
* Coccidiostat (for poultry)

Cross-references:
* CAS: 2971-90-6
* PubChem: 17397679
* LigandBox: D03559
* NIKKAJI: J7.399G
